Camouflage response pathway and regulation of crf expression by altering light exposure and ethanol
Corticotropin-Releasing Factor Critical for Zebrafish Camouflage Behavior Is Regulated by Light and Sensitive to Ethanol. Mahendra Wagle, et al. J Neurosci. 2011 Jan 5;31(1):214-224. PMC3030280, F11

Camouflage response pathway and regulation of crf expression by altering light exposure and ethanol. A, Schematic showing the involvement of CRF-POMC pathway in promoting melanosome dispersal in melanocytes by raising the cAMP levels through action of α-MSH. Light-induced aggregation involves the action of NA and MCH. Ethanol targets the CRF-POMC pathway to promote melanosome dispersal. B, Both dark and ethanol require the cAMP and ERK pathways to induce crf expression.
